LynB7, Non-Heme Diiron Oxygenase (MITE MITE0000422; uniprot UPI00419E3F48, genpept BBU25148.1)

Cofactors: Ascorbic acid, Fe
LynB7 functions as a termination-stage oxidative decarboxylase that synthesizes the C-terminal thiazole ring of lyngbyapeptin B

Reaction 1: decarboxylation, dehydrogenation. LynB7 catalyzes the oxidative decarboxylation of 2-thiazoline-4-carboxylic acid to fully conjugated 2-thiazole moiety in the lyngbyapeptin B biosynthesis
  COc1ccc(C[C@@H](C(=O)N(C)[C@H](C(=O)N(C)[C@@H](Cc2ccc(OC)cc2)C(=O)N[C@@H](C)C2=N[C@H](C(=O)O)CS2)C(C)C)N(C)C(=O)CC(C)OC)cc1 => COc1ccc(C[C@@H](C(=O)N(C)[C@H](C(=O)N(C)[C@@H](Cc2ccc(OC)cc2)C(=O)N[C@@H](C)c2nccs2)C(C)C)N(C)C(=O)CC(C)OC)cc1
  reaction SMARTS: [#6:1]/[#6@:2](-[#7:8]-[#6:9](/[#6@@:11](-[#7:21](-[#6:23](/[#6@@:25](-[#7:29](-[#6:31](\[#6@@:33](-[#7:43](-[#6:45](-[#6:47]-[#6:48](-[#8:50]-[#6:51])-[#6:49])=[#8:46])-[#6:44])-[#6:34]-[#6:35]1:[#6:40]:[#6:39]:[#6:38](-[#8:41]-[#6:42]):[#6:37]:[#6:36]:1)=[#8:32])-[#6:30])-[#6:26](-[#6:28])-[#6:27])=[#8:24])-[#6:22])-[#6:12]-[#6:13]1:[#6:18]:[#6:17]:[#6:16](-[#8:19]-[#6:20]):[#6:15]:[#6:14]:1)=[#8:10])-[#6:3]1-[#16:7]-[#6:6]/[#6@@:5](-[#6](-[#8])=[#8])-[#7:4]=1>>[#6:1]/[#6@:2](-[#7:8]-[#6:9](/[#6@@:11](-[#7:21](-[#6:23](/[#6@@:25](-[#7:29](-[#6:31](\[#6@@:33](-[#7:43](-[#6:45](-[#6:47]-[#6:48](-[#8:50]-[#6:51])-[#6:49])=[#8:46])-[#6:44])-[#6:34]-[#6:35]1:[#6:40]:[#6:39]:[#6:38](-[#8:41]-[#6:42]):[#6:37]:[#6:36]:1)=[#8:32])-[#6:30])-[#6:26](-[#6:27])-[#6:28])=[#8:24])-[#6:22])-[#6:12]-[#6:13]1:[#6:14]:[#6:15]:[#6:16](-[#8:19]-[#6:20]):[#6:17]:[#6:18]:1)=[#8:10])-[#6:3]1:[#16:7]:[#6:6]:[#6:5]:[#7:4]:1
  evidence: In vitro assay; doi:10.1021/acschembio.3c00011

References: doi:10.1021/acschembio.3c00011